margatoxin
Rattus norvegicus, Comparative Toxicogenomics Database, MeSH C077910

Interactions in context:
- margatoxin inhibits the reaction [Methamphetamine results in increased expression of IL6 mRNA] (PMID 24533129)
- margatoxin inhibits the reaction [Methamphetamine results in increased secretion of IL6 protein] (PMID 24533129)
- margatoxin inhibits the reaction [Methamphetamine results in increased expression of KCNA3 mRNA] (PMID 24533129)
- margatoxin inhibits the reaction [Methamphetamine results in increased expression of KCNA3 protein] (PMID 24533129)
- margatoxin inhibits the reaction [Methamphetamine results in increased secretion of TNF protein] (PMID 24533129)

Effects on cell and tissue processes:
- margatoxin inhibits the reaction [Methamphetamine results in increased positive regulation of apoptotic process], in Microglia (PMID 24533129)
- margatoxin inhibits the reaction [Methamphetamine results in increased positive regulation of potassium ion transmembrane transporter activity], in Microglia (PMID 24533129)
